Three major H2S synthesis pathways are of enzymatic, non-enzymatic, and gut microbial origin
Sulfur-Containing Amino Acids, Hydrogen Sulfide, and Sulfur Compounds on Kidney Health and Disease. Chih-Jen Chen, et al. Metabolites. 2023 Jun;13(6). PMC10305525, F2

Three major H2S synthesis pathways are of enzymatic, non-enzymatic, and gut microbial origin. Cystathionine β-synthase (CBS) or cystathionine γ-lyase (CSE) catalyzes homocysteine to produce l-cysteine. Both CBS and CSE can catalyze l-cysteine to generate H2S. 3-mercaptopyruvate sulfurtransferase (3MST) produces H2S from 3-mercaptopyruvate (3-MP), which is formed by d-amino acid oxidase (DAO) cysteine aminotransferase (CAT) from d-cysteine and l-cysteine. Another source of endogenous H2S is derived from the non-enzymatic synthesis pathway. The other source of H2S comes from intestinal bacteria, mainly from sulfate-reducing bacteria. H2S is metabolized by sulfide quinone oxidoreductase (SQR) to form persulfide, which can be oxidized by persulfide dioxy-genase (ETHE1) to yield sulfite. Sulfite is converted to sulfate or thiosulfate, which can be excreted into the urine

Possible Homo sapiens genes, matched automatically to the figure's text: DAO, CBS, CAT, ETHE1
